# nestin
KEGG ortholog K07609
Symbol: NES

[Functional classification]
KEGG Orthology (KO) > Brite Hierarchies > Protein families: signaling and cellular processes > Cytoskeleton proteins
Cytoskeleton proteins > Eukaryotic cytoskeleton proteins > Intermediate filaments > Intermediate filaments > Type VI

[Genes in model organisms]
Homo sapiens (human): NES
Mus musculus (house mouse): Nes
Rattus norvegicus (rat): Nes
Danio rerio (zebrafish): nes

[References]
Michalczyk K and Ziman M. Nestin structure and predicted function in cellular cytoskeletal organisation. Histol Histopathol 20:665-71 (2005) doi:10.14670/HH-20.665
Dahlstrand J et al. Characterization of the human nestin gene reveals a close evolutionary relationship to neurofilaments. J Cell Sci 103 ( Pt 2):589-97 (1992) PMID:1478958
